1-(5-chloro-2,4-dimethoxyphenyl)-3-(5-methylisoxazol-3-yl)urea
Homo sapiens, Comparative Toxicogenomics Database, MeSH C508388

Interactions in context:
- [[1-(5-chloro-2,4-dimethoxyphenyl)-3-(5-methylisoxazol-3-yl)urea affects the activity of CHRNA7 protein] co-treated with [PNU-282987 binds to and results in increased activity of CHRNA7 protein]] results in increased uptake of Calcium (PMID 21715663)
- [1-(5-chloro-2,4-dimethoxyphenyl)-3-(5-methylisoxazol-3-yl)urea affects the activity of CHRNA7 protein] inhibits the reaction [[PNU-282987 binds to and results in increased activity of CHRNA7 protein] which results in increased phosphorylation of JAK2 protein] (PMID 21715663)
- [[1-(5-chloro-2,4-dimethoxyphenyl)-3-(5-methylisoxazol-3-yl)urea affects the activity of CHRNA7 protein] which results in increased uptake of Calcium] inhibits the reaction [CHRNA7 protein results in decreased susceptibility to Okadaic Acid] (PMID 21715663)
- 1-(5-chloro-2,4-dimethoxyphenyl)-3-(5-methylisoxazol-3-yl)urea promotes the reaction [Acetylcholine results in increased activity of CHRNA7 protein] (PMID 20132834, 29191791)
- 1-(5-chloro-2,4-dimethoxyphenyl)-3-(5-methylisoxazol-3-yl)urea promotes the reaction [Carbachol affects the activity of CHRNA7 protein] (PMID 29248576)
- 1-(5-chloro-2,4-dimethoxyphenyl)-3-(5-methylisoxazol-3-yl)urea promotes the reaction [epibatidine affects the activity of CHRNA7 protein] (PMID 29248576)
- 1-(5-chloro-2,4-dimethoxyphenyl)-3-(5-methylisoxazol-3-yl)urea promotes the reaction [Nicotine affects the activity of CHRNA7 protein] (PMID 29248576)
- 1-(5-chloro-2,4-dimethoxyphenyl)-3-(5-methylisoxazol-3-yl)urea promotes the reaction [Nicotine results in increased activity of CHRNA7 protein] (PMID 29191791)
- 1-(5-chloro-2,4-dimethoxyphenyl)-3-(5-methylisoxazol-3-yl)urea promotes the reaction [N-Methyl-3,4-methylenedioxyamphetamine results in increased activity of CHRNA7 protein] (PMID 20132834)
- Bungarotoxins inhibits the reaction [[[1-(5-chloro-2,4-dimethoxyphenyl)-3-(5-methylisoxazol-3-yl)urea affects the activity of CHRNA7 protein] co-treated with [PNU-282987 binds to and results in increased activity of CHRNA7 protein]] results in increased uptake of Calcium] (PMID 21715663)
- Mecamylamine inhibits the reaction [[[1-(5-chloro-2,4-dimethoxyphenyl)-3-(5-methylisoxazol-3-yl)urea affects the activity of CHRNA7 protein] co-treated with [PNU-282987 binds to and results in increased activity of CHRNA7 protein]] results in increased uptake of Calcium] (PMID 21715663)
- methyllycaconitine inhibits the reaction [[[1-(5-chloro-2,4-dimethoxyphenyl)-3-(5-methylisoxazol-3-yl)urea affects the activity of CHRNA7 protein] co-treated with [PNU-282987 binds to and results in increased activity of CHRNA7 protein]] results in increased uptake of Calcium] (PMID 21715663)

Effects on cell and tissue processes:
- [1-(5-chloro-2,4-dimethoxyphenyl)-3-(5-methylisoxazol-3-yl)urea co-treated with AR-R 17779] affects cellular calcium ion homeostasis, in Mesencephalon, Cell Line (PMID 33778899)
- 1-(5-chloro-2,4-dimethoxyphenyl)-3-(5-methylisoxazol-3-yl)urea inhibits the reaction [acetamiprid affects cellular calcium ion homeostasis], in Mesencephalon, Cell Line (PMID 33778899)
- 1-(5-chloro-2,4-dimethoxyphenyl)-3-(5-methylisoxazol-3-yl)urea inhibits the reaction [AR-R 17779 affects cellular calcium ion homeostasis], in Mesencephalon, Cell Line (PMID 33778899)
- 1-(5-chloro-2,4-dimethoxyphenyl)-3-(5-methylisoxazol-3-yl)urea inhibits the reaction [clothianidin affects cellular calcium ion homeostasis], in Mesencephalon, Cell Line (PMID 33778899)
- 1-(5-chloro-2,4-dimethoxyphenyl)-3-(5-methylisoxazol-3-yl)urea inhibits the reaction [imidacloprid affects cellular calcium ion homeostasis], in Mesencephalon, Cell Line (PMID 33778899)
- 1-(5-chloro-2,4-dimethoxyphenyl)-3-(5-methylisoxazol-3-yl)urea inhibits the reaction [thiacloprid affects cellular calcium ion homeostasis], in Mesencephalon, Cell Line (PMID 33778899)
- 1-(5-chloro-2,4-dimethoxyphenyl)-3-(5-methylisoxazol-3-yl)urea promotes the reaction [acetamiprid affects cellular calcium ion homeostasis], in Mesencephalon, Cell Line (PMID 33778899)
- 1-(5-chloro-2,4-dimethoxyphenyl)-3-(5-methylisoxazol-3-yl)urea promotes the reaction [acetamiprid affects cellular calcium ion homeostasis], in Neurons, Cell Line, Tumor (PMID 33778899)
- 1-(5-chloro-2,4-dimethoxyphenyl)-3-(5-methylisoxazol-3-yl)urea promotes the reaction [clothianidin affects cellular calcium ion homeostasis], in Mesencephalon, Cell Line (PMID 33778899)
- 1-(5-chloro-2,4-dimethoxyphenyl)-3-(5-methylisoxazol-3-yl)urea promotes the reaction [clothianidin affects cellular calcium ion homeostasis], in Neurons, Cell Line, Tumor (PMID 33778899)
- 1-(5-chloro-2,4-dimethoxyphenyl)-3-(5-methylisoxazol-3-yl)urea promotes the reaction [imidacloprid affects cellular calcium ion homeostasis], in Mesencephalon, Cell Line (PMID 33778899)
- 1-(5-chloro-2,4-dimethoxyphenyl)-3-(5-methylisoxazol-3-yl)urea promotes the reaction [imidacloprid affects cellular calcium ion homeostasis], in Neurons, Cell Line, Tumor (PMID 33778899)
- 1-(5-chloro-2,4-dimethoxyphenyl)-3-(5-methylisoxazol-3-yl)urea promotes the reaction [Nicotine affects cellular calcium ion homeostasis], in Neurons, Cell Line, Tumor (PMID 33778899)
- 1-(5-chloro-2,4-dimethoxyphenyl)-3-(5-methylisoxazol-3-yl)urea promotes the reaction [thiacloprid affects cellular calcium ion homeostasis], in Mesencephalon, Cell Line (PMID 33778899)
- 1-(5-chloro-2,4-dimethoxyphenyl)-3-(5-methylisoxazol-3-yl)urea promotes the reaction [thiacloprid affects cellular calcium ion homeostasis], in Neurons, Cell Line, Tumor (PMID 33778899)
- 1-(5-chloro-2,4-dimethoxyphenyl)-3-(5-methylisoxazol-3-yl)urea inhibits the reaction [Acetylcholine results in increased negative regulation of acetylcholine-gated cation channel activity], in CHO Cells (PMID 29191791)
- 1-(5-chloro-2,4-dimethoxyphenyl)-3-(5-methylisoxazol-3-yl)urea inhibits the reaction [[Acetylcholine results in increased negative regulation of acetylcholine-gated cation channel activity] which results in decreased activity of CHRNA7 protein], in CHO Cells (PMID 29191791)
- 1-(5-chloro-2,4-dimethoxyphenyl)-3-(5-methylisoxazol-3-yl)urea inhibits the reaction [Nicotine results in increased negative regulation of acetylcholine-gated cation channel activity], in CHO Cells (PMID 29191791)
- 1-(5-chloro-2,4-dimethoxyphenyl)-3-(5-methylisoxazol-3-yl)urea inhibits the reaction [[Nicotine results in increased negative regulation of acetylcholine-gated cation channel activity] which results in decreased activity of CHRNA7 protein], in CHO Cells (PMID 29191791)
- 1-(5-chloro-2,4-dimethoxyphenyl)-3-(5-methylisoxazol-3-yl)urea promotes the reaction [desnitroimidacloprid results in increased positive regulation of cytosolic calcium ion concentration], in Embryo, Mammalian, Neural Stem Cells, Cell Line (PMID 34628512)
- 1-(5-chloro-2,4-dimethoxyphenyl)-3-(5-methylisoxazol-3-yl)urea promotes the reaction [imidacloprid metabolite results in increased positive regulation of cytosolic calcium ion concentration], in Embryo, Mammalian, Neural Stem Cells, Cell Line (PMID 34628512)
- acetamiprid inhibits the reaction [[Nicotine co-treated with 1-(5-chloro-2,4-dimethoxyphenyl)-3-(5-methylisoxazol-3-yl)urea] results in increased positive regulation of cytosolic calcium ion concentration], in Neural Stem Cells, Cell Line, Tumor (PMID 34628512)
- [Choline co-treated with 1-(5-chloro-2,4-dimethoxyphenyl)-3-(5-methylisoxazol-3-yl)urea] results in increased positive regulation of cytosolic calcium ion concentration, in Induced Pluripotent Stem Cells, Neurons, Cells, Cultured (PMID 25906356)
- [desnitroimidacloprid co-treated with 1-(5-chloro-2,4-dimethoxyphenyl)-3-(5-methylisoxazol-3-yl)urea] results in increased positive regulation of cytosolic calcium ion concentration, in Neural Stem Cells, Cell Line, Tumor (PMID 34628512)
- desnitroimidacloprid inhibits the reaction [[Nicotine co-treated with 1-(5-chloro-2,4-dimethoxyphenyl)-3-(5-methylisoxazol-3-yl)urea] results in increased positive regulation of cytosolic calcium ion concentration], in Neural Stem Cells, Cell Line, Tumor (PMID 34628512)
- [epibatidine co-treated with 1-(5-chloro-2,4-dimethoxyphenyl)-3-(5-methylisoxazol-3-yl)urea] results in increased positive regulation of cytosolic calcium ion concentration, in Induced Pluripotent Stem Cells, Neurons, Cells, Cultured (PMID 25906356)
- imidacloprid inhibits the reaction [[Nicotine co-treated with 1-(5-chloro-2,4-dimethoxyphenyl)-3-(5-methylisoxazol-3-yl)urea] results in increased positive regulation of cytosolic calcium ion concentration], in Neural Stem Cells, Cell Line, Tumor (PMID 34628512)
- Mecamylamine inhibits the reaction [[desnitroimidacloprid co-treated with 1-(5-chloro-2,4-dimethoxyphenyl)-3-(5-methylisoxazol-3-yl)urea] results in increased positive regulation of cytosolic calcium ion concentration], in Neural Stem Cells, Cell Line, Tumor (PMID 34628512)
- methyllycaconitine inhibits the reaction [[N-(1-azabicyclo(2.2.2)oct-3-yl)(5-(2-pyridyl)thiophene-2-carboxamide) co-treated with 1-(5-chloro-2,4-dimethoxyphenyl)-3-(5-methylisoxazol-3-yl)urea] results in increased positive regulation of cytosolic calcium ion concentration], in Induced Pluripotent Stem Cells, Neurons, Cells, Cultured (PMID 25906356)
- [N-(1-azabicyclo(2.2.2)oct-3-yl)(5-(2-pyridyl)thiophene-2-carboxamide) co-treated with 1-(5-chloro-2,4-dimethoxyphenyl)-3-(5-methylisoxazol-3-yl)urea] results in increased positive regulation of cytosolic calcium ion concentration, in Induced Pluripotent Stem Cells, Neurons, Cells, Cultured (PMID 25906356)
- [Nicotine co-treated with 1-(5-chloro-2,4-dimethoxyphenyl)-3-(5-methylisoxazol-3-yl)urea] results in increased positive regulation of cytosolic calcium ion concentration, in Neural Stem Cells, Cell Line, Tumor (PMID 34628512)
- [Acetylcholine co-treated with 1-(5-chloro-2,4-dimethoxyphenyl)-3-(5-methylisoxazol-3-yl)urea] results in increased positive regulation of potassium ion transmembrane transport, in Induced Pluripotent Stem Cells, Neurons, Cells, Cultured (PMID 25906356)
- [Acetylcholine co-treated with 1-(5-chloro-2,4-dimethoxyphenyl)-3-(5-methylisoxazol-3-yl)urea] results in increased positive regulation of sodium ion transmembrane transport, in Induced Pluripotent Stem Cells, Neurons, Cells, Cultured (PMID 25906356)
